Curated chemical-gene interactions, Comparative Toxicogenomics Database
Organism: Mus musculus

The compound results in increased expression of mRNA:
- Slc38a3 (PMID 29618784)

Interactions in context:
- the compound promotes the reaction [ABCG2 protein results in increased transport of Topotecan] (PMID 17032904)
- NFE2L2 gene mutant form results in increased abundance of the compound (PMID 29618784)
- PROKR1 protein results in increased susceptibility to the compound (PMID 16793879)
- the compound affects the reaction [SLC39A8 protein results in increased import of Iron] (PMID 22898811)
- SLC4A1 protein results in increased transport of the compound (PMID 18480299)

Effects on cell and tissue processes:
- [POLG gene mutant form results in increased positive regulation of glycolytic process] which results in increased abundance of the compound, in Epidermis, Cell Line (PMID 30038268)

Compound: Protons (MeSH D011522)
